# Bis(5'-nucleosyl)-tetraphosphatase [asymmetrical] (NUDT2, UniProt P50583)

Organism: Homo sapiens
EC: 3.6.1.17

## Function
Asymmetrically hydrolyzes Ap4A to yield AMP and ATP. Plays a major role in maintaining homeostasis.

## Reactions catalysed
Diguanosine tetraphosphate + Water => Guanosine triphosphate + Guanosine monophosphate